Caption: The possible signaling cascades of NOB in cells. NOB may upregulate the activities of NMDA receptor and ERK and enhance CREB transcriptional activity. NOB may restore the activity of DARPP-32 through modulation of PKA signaling pathway. Ca2+/CaMKII signaling is also enhanced by NOB, leading to upregulation of CREB transcription. In addition, NOB increases the activities of PI3K/Akt and BDNF/TrkB signaling but upregulates the expression of PPARγ. However, it depends on different cell lines. Insulin sensitization has been elevated by NOB through Nrf2 signaling pathway.
Paper: The Multifunctional Effects of Nobiletin and Its Metabolites In Vivo and In Vitro . Hao Huang, et al. Evid Based Complement Alternat Med. 2016;2016:2918796. PMC5059563, F2
Pathway figure: Possible signaling cascades of NOB in cells
